CCT251545
Type: synthetic organic

Targets:
- cyclin dependent kinase 19 [CDK19] (inhibitor, inhibition, selective; pKd 8.6; human; PMID 26502155)
- cyclin dependent kinase 8 [CDK8] (inhibitor, inhibition, selective; pKd 8.4; human; PMID 26502155)